Phenylglyoxal
Rattus norvegicus, Comparative Toxicogenomics Database, MeSH D010658

Interactions in context:
- [AKR1B8 protein co-treated with NADP] affects the reduction of Phenylglyoxal (PMID 18845131)
